Left side:
- heptadecan-1-ol: CHEBI:77470; formula C17H36O, charge 0; SMILES CCCCCCCCCCCCCCCCCO
- 1-hexadecanoylglycerone 3-phosphate [1-palmitoylglycerone 3-phosphate(2−)]: CHEBI:58303; formula C19H35O7P, charge -2; SMILES CCCCCCCCCCCCCCCC(=O)OCC(=O)COP(=O)([O-])[O-]
Right side:
- 1-O-heptadecylglycerone 3-phosphate [1-heptadecylglycerone 3-phosphate(2−)]: CHEBI:77471; formula C20H39O6P, charge -2; SMILES CCCCCCCCCCCCCCCCCOCC(=O)COP(=O)([O-])[O-]
- hexadecanoate: CHEBI:7896; formula C16H31O2, charge -1; SMILES CCCCCCCCCCCCCCCC(=O)[O-]
- H(+) [hydron]: CHEBI:15378; formula H, charge 1; SMILES [H+]
Reaction SMILES (left to right): CCCCCCCCCCCCCCCCCO.CCCCCCCCCCCCCCCC(=O)OCC(=O)COP(=O)([O-])[O-]>>CCCCCCCCCCCCCCCCCOCC(=O)COP(=O)([O-])[O-].CCCCCCCCCCCCCCCC(=O)[O-].[H+]
Status: approved, chemically balanced.

Literature: PMID:7030211

These participants make up RHEA:40695: heptadecan-1-ol + 1-hexadecanoylglycerone 3-phosphate = 1-O-heptadecylglycerone 3-phosphate + hexadecanoate + H(+)
